Text mining of the figure suggests these Mus musculus genes: Gstm1, oh, Os

Caption: Metabolism of glucoraphanin. Sulforaphane is absorbed readily into the enterocyte and conjugated with glutathione via the GSTM1 enzyme. Sulforaphane is then either metabolised and excreted in the urine via the mercapturic acid pathway or cleaved from glutathione into free sulforaphane [].
Paper: Plant Bioactives and the Prevention of Prostate Cancer: Evidence from Human Studies. Tracey L. Livingstone, et al. Nutrients. 2019 Sep;11(9):2245. PMC6769996, F1
Pathway figure: Metabolism of glucoraphanin
